MYB76 regulon
Arabidopsis thaliana, ATRM (Arabidopsis Transcriptional Regulatory Map)

Regulator gene: AT5G07700, myb domain protein 76

Activated targets (1):
- MAM1 (AT5G23010), methylthioalkylmalate synthase 1: PMID 18042203
